L-tryptophan biosynthesis in Vibrio parahaemolyticus serotype O3:K6 (strain RIMD 2210633)

Class: Amino-acid biosynthesis

Sub-pathway: L-tryptophan from chorismate
Step 1 of 5: Anthranilate synthase component 1, gene trpE (VP1956), UniProt P22099, EC 4.1.3.27
  chorismate + L-glutamine = anthranilate + pyruvate + L-glutamate + H(+) [RHEA:21732]
  Cofactors: Mg(2+)
  Regulation: Feedback inhibited by tryptophan.
  Function: Part of a heterotetrameric complex that catalyzes the two-step biosynthesis of anthranilate, an intermediate in the biosynthesis of L-tryptophan. In the first step, the glutamine-binding beta subunit (TrpG) of anthranilate synthase (AS) provides the glutamine amidotransferase activity which generates ammonia as a substrate that, along with chorismate, is used in the second step, catalyzed by the large alpha subunit of AS (TrpE) to produce anthranilate. In the absence of TrpG, TrpE can synthesize anthranilate directly from chorismate and high concentrations of ammonia (By similarity).
Step 1 of 5: Anthranilate synthase component 2, gene trpG (VP1957), UniProt P22101, EC 4.1.3.27
  chorismate + L-glutamine = anthranilate + pyruvate + L-glutamate + H(+) [RHEA:21732]
  Function: Part of a heterotetrameric complex that catalyzes the two-step biosynthesis of anthranilate, an intermediate in the biosynthesis of L-tryptophan. In the first step, the glutamine-binding beta subunit (TrpG) of anthranilate synthase (AS) provides the glutamine amidotransferase activity which generates ammonia as a substrate that, along with chorismate, is used in the second step, catalyzed by the large alpha subunit of AS (TrpE) to produce anthranilate. In the absence of TrpG, TrpE can synthesize anthranilate directly from chorismate and high concentrations of ammonia (By similarity).
Step 2 of 5: Anthranilate phosphoribosyltransferase, gene trpD (VP1958), UniProt P22096, EC 2.4.2.18
  N-(5-phospho-beta-D-ribosyl)anthranilate + diphosphate = 5-phospho-alpha-D-ribose 1-diphosphate + anthranilate [RHEA:11768]
  Cofactors: Mg(2+)
  Function: Catalyzes the transfer of the phosphoribosyl group of 5-phosphorylribose-1-pyrophosphate (PRPP) to anthranilate to yield N-(5'-phosphoribosyl)-anthranilate (PRA).
  Evidence for the pathway: by sequence model
Step 3 of 5: Tryptophan biosynthesis protein TrpCF, gene trpC (VP1959), UniProt P22098, EC 4.1.1.48, 5.3.1.24
  N-(5-phospho-beta-D-ribosyl)anthranilate = 1-(2-carboxyphenylamino)-1-deoxy-D-ribulose 5-phosphate [RHEA:21540]
  1-(2-carboxyphenylamino)-1-deoxy-D-ribulose 5-phosphate + H(+) = (1S,2R)-1-C-(indol-3-yl)glycerol 3-phosphate + CO2 + H2O [RHEA:23476]
Step 4 of 5: Tryptophan biosynthesis protein TrpCF, gene trpC (VP1959), UniProt P22098, EC 4.1.1.48, 5.3.1.24
  N-(5-phospho-beta-D-ribosyl)anthranilate = 1-(2-carboxyphenylamino)-1-deoxy-D-ribulose 5-phosphate [RHEA:21540]
  1-(2-carboxyphenylamino)-1-deoxy-D-ribulose 5-phosphate + H(+) = (1S,2R)-1-C-(indol-3-yl)glycerol 3-phosphate + CO2 + H2O [RHEA:23476]
Step 5 of 5: Tryptophan synthase alpha chain, gene trpA (VP1961), UniProt P22095, EC 4.2.1.20
  (1S,2R)-1-C-(indol-3-yl)glycerol 3-phosphate + L-serine = D-glyceraldehyde 3-phosphate + L-tryptophan + H2O [RHEA:10532]
  Evidence for the pathway: by sequence model
Step 5 of 5: Tryptophan synthase beta chain 1, gene trpB1 (VP1960), UniProt P22097, EC 4.2.1.20
  (1S,2R)-1-C-(indol-3-yl)glycerol 3-phosphate + L-serine = D-glyceraldehyde 3-phosphate + L-tryptophan + H2O [RHEA:10532]
  Cofactors: pyridoxal 5'-phosphate
  Function: The beta subunit is responsible for the synthesis of L-tryptophan from indole and L-serine.
Step 5 of 5: Tryptophan synthase beta chain 2, gene trpB2 (VPA0585), UniProt Q87IM1, EC 4.2.1.20
  (1S,2R)-1-C-(indol-3-yl)glycerol 3-phosphate + L-serine = D-glyceraldehyde 3-phosphate + L-tryptophan + H2O [RHEA:10532]
  Cofactors: pyridoxal 5'-phosphate
  Function: The beta subunit is responsible for the synthesis of L-tryptophan from indole and L-serine.
